Metallothioneins
Organism: Homo sapiens
Source: HGNC, mainclass

Members (14):
1. MT1A, MT1B, MT1DP, MT1E, MT1F, MT1G, MT1H, MT1HL1, MT1L, MT1M, MT1X, MT2A, MT3, MT4